Multiomic interpretation of fungus-infected ant metabolomes during manipulated summit disease
Multiomic interpretation of fungus-infected ant metabolomes during manipulated summit disease. I. Will, et al. Sci Rep. 2023;13:14363. PMC10474057, F5

Changing glycerophospholipid metabolism during manipulation primarily indicate altered acetylcholine levels in the ant and cell membrane metabolism in the fungus. Manipulated ant samples appeared to have two distinct groups, one with high acetylcholine and one with levels similar to healthy ants. In manipulated ants, the putative acetylcholinesterase and two acetylcholine receptor genes were downregulated, suggesting acetylcholine levels were accumulating. We hypothesize that increased acetylcholine in manipulated ants is associated with the increased muscular activity during early manipulation (e.g., tremors, biting, and latching behavior). Once the ant is secured in a summited position and the mandible muscles (and associated neurons) are further degraded, the fungus may be scavenging and converting the available acetylcholine to choline, thereby rapidly reducing acetylcholine levels. The fungus may be converting choline to phospholipids, such as phosphatidylcholines to remodel and build cell membranes. Although we detected multiple phosphatidylcholine and phosphatidylethanolamine class features, we did not identify the singular metabolites 1,2-diacyl-sn-glycero-3-phosphocholine and 1-acyl-2-acyl-sn-glycero-3-phosphoethanolamine, annotated as “phosphatidylcholine” and “phosphatidylethanolamine” in the KEGG glycerophospholipid pathway, respectively. The legend is the same as described in this figure, with the additional inclusion of genes that nearly qualified as DEGs depicted in gray.
